SynGO synapse annotation of Casp3
GO-CAM causal activity model. Organism: Mus musculus.
Rationale: Figure 4B: Cleaved caspase-3 is shown to be present in hippocampal synaptosome preparations, but not in total hippocampal homogenates, shown by an immunoblot. Figure 4C: Immuno-EM shows caspase-3-immunopositive postsynaptic compartments in CA1 dendritic spines. The immunoprecipitates were specifically concentrated in the PSD. No immunoreactivity was found in cell soma, nuclei, presynaptic terminals or surrounding glial projections.. Experimental description: "Heterozygous male Tg2576 mice and wild-type littermates were used for all experiments." "The brain was rapidly dissected and the hippocampus was homogenized in homogenization buffer" "free-floating sections were incubated with an antibody to cleaved caspase-3 (1:100, Cell Signaling)"

Annotated activities:
1. activity of Casp3 [cell fractionation, electron microscopy, immunodetection assay, qualitative western immunoblotting: PMID 21151119]
   occurs in: postsynaptic density (part of glutamatergic synapse (part of hippocampal formation)) [PMID 21151119]

Gene products: Casp3